# hsa-miR-494-3p

Organism: Homo sapiens
Source: miRTarBase
Content: experimentally tested microRNA to target interactions; genes are those of the organism named

Repressed targets with strong evidence (34):
- CXCR4 (C-X-C motif chemokine receptor 4): Immunocytochemistry, Luciferase reporter assay, qRT-PCR, Western blot (site GAAACA); PMID 24644030
- ATF3 (activating transcription factor 3): qRT-PCR, Western blot (site 1243-1249 CUGAUGUUUCU); qRT-PCR, Western blot, luciferasereporterassay; PMID 23160513, 31930399
- RAD23B (RAD23 nucleotide excision repair protein B): Luciferase reporter assay, Western blot; PMID 24823364
- MYH2 (myosin heavy chain 2): qRT-PCR, Western blot; PMID 26519878
- PROS1 (protein S): Luciferase reporter assay, qRT-PCR, Western blot; PMID 23789915
- MAP2K1 (mitogen-activated protein kinase kinase 1): qRT-PCR, Western blot; PMID 24960059
- PTEN (phosphatase and tensin homolog): qRT-PCR, Luciferase reporter assay, Western blot (site GGGUUUUGAUUUUGAAUGUUUCA, UACCGGCAGCAUCAAAUGUUUCA); Flow, Luciferase reporter assay, Microarray, qRT-PCR, Western blot; Immunofluorescence, Immunohistochemistry, qRT-PCR, Western blot; qRT-PCR, Luciferase reporter assay, Western blot, Flow, Microarray, Other; qRT-PCR, Luciferase reporter assay, Western blot, Flow, Microarray, Other (site GGGUUUUGAUUUUGAAUGUUUCA, ACCGGCAGCAUCAA); PMID 20006626, 22544933, 25662849, 32724440, 33898323
- MCC (MCC regulator of Wnt signaling pathway): Luciferase reporter assay, qRT-PCR, Western blot; PMID 23913442
- BCL2L11 (BCL2 like 11): Luciferase reporter assay, qRT-PCR, Western blot (site GUCCUACUGUUUCAU, GUCCUACU); PMID 23012423
- FOXJ3 (forkhead box J3): Luciferase reporter assay, Microarray, qRT-PCR; PMID 23047984
- TFAM (transcription factor A, mitochondrial): Luciferase reporter assay, Microarray, qRT-PCR; PMID 23047984
- IGF1R (insulin like growth factor 1 receptor): Luciferase reporter assay, qRT-PCR, Western blot (site ACAAGAACUAAUUAAAUGUUUCA, ACAAGAACUAAUUAAAUCGGAUU); Luciferase reporter assay, Western blot (site ACAAGAACUAAUUAAAUGUUUCA, ACAAGAACUAAUUAAAUCGGAUU); PMID 27735036, 26695144
- BIRC5 (baculoviral IAP repeat containing 5): Western blot; PMID 26718651
- MYC (MYC proto-oncogene, bHLH transcription factor): Luciferase reporter assay, qRT-PCR, Western blot (site AAUCACCUAUGAACUUGUUUCAA, AAUCACCUAUGAACUCUAUAUAA); PMID 24612089
- ITPR1 (inositol 1,4,5-trisphosphate receptor type 1): qRT-PCR, Western blot; PMID 24960059
- AKT1 (AKT serine/threonine kinase 1): Immunofluorescence, Immunohistochemistry, qRT-PCR, Western blot; PMID 25662849
- TFPI (tissue factor pathway inhibitor): ELISA, Luciferase reporter assay, qRT-PCR; PMID 26999003
- ZEB1 (zinc finger E-box binding homeobox 1): Luciferase reporter assay, Microarray, qRT-PCR, Western blot; PMID 23105110
- BMI1 (BMI1 proto-oncogene, polycomb ring finger): Luciferase reporter assay, Microarray, qRT-PCR, Western blot (site uauaaagaaauauUGUGUUUCa); Luciferase reporter assay, qRT-PCR, Western blot (site UAUAAAGAAAUAUUGUGUUUCAU, UAUAAAGAAAUAUUGAU); PMID 23105110, 27399693
- SYNCRIP (synaptotagmin binding cytoplasmic RNA interacting protein): Luciferase reporter assay, Western blot; PMID 24823364
- HDAC2 (histone deacetylase 2): Flow cytometry, Luciferase reporter assay, Microarray, qRT-PCR, Western blotting; PMID 31465536
- PDIA3 (protein disulfide isomerase family A member 3): Luciferase reporter assay, Western blot; PMID 24823364
- PDK3 (pyruvate dehydrogenase kinase 3): Luciferase reporter assay, Western blotting, qRT-PCR, RNA-seq (site UAGCUAAUUAUUUUAAUGUUUCA); PMID 38400534
- BMAL1 (basic helix-loop-helix ARNT like 1): Luciferase reporter assay, qRT-PCR; PMID 21799909
- BAG1 (BAG cochaperone 1): Flow, Luciferase reporter assay, Microarray, qRT-PCR, Western blot (site uccuucugaguUCUAUGUUUCc); PMID 24606447
- SDC1 (syndecan 1): Immunoblot, Luciferase reporter assay, qRT-PCR (site acuuguuuuugcacauguuucc); PMID 23728345
- CDK6 (cyclin dependent kinase 6): Luciferase reporter assay, Microarray, qRT-PCR, Western blot; PMID 21809359
- CFTR (CF transmembrane conductance regulator): Luciferase reporter assay, qRT-PCR; PMID 23436935
- SLC26A3 (solute carrier family 26 member 3): Luciferase reporter assay (site GACAGAATATGTTTCAAACTTTGGAAC); PMID 24177028
- HNRNPA3 (heterogeneous nuclear ribonucleoprotein A3): Luciferase reporter assay, Western blot; PMID 24823364
- ARHGAP5 (Rho GTPase activating protein 5): FACS, Luciferase reporter assay, qRT-PCR, Western blot (site CAUGCAUGUUUCAGGGUU-----CUUCAUGUUUCAUA, UGCCAUUGUUUCA-----AGUGGUACUCUGUUUCA); PMID 24316134
- UGT2B17 (UDP glucuronosyltransferase family 2 member B17): Luciferase reporter assay, qRT-PCR; PMID 26385605
- BCL2 (BCL2 apoptosis regulator): qRT-PCR, Western blot; PMID 24960059
- HOXA10 (homeobox A10): Luciferase reporter assay (site ATGTTTCA); PMID 25500095

Tested and not found to be a functional target (2):
- CNR1 (cannabinoid receptor 1): Luciferase reporter assay, Western blot; PMID 25111814
- SGMS2 (sphingomyelin synthase 2): Luciferase reporter assay, qRT-PCR, RNA-seq; PMID 38785931

Weak evidence from HITS-CLIP, PMID 19536157 (9):
TMLHE, ZBTB25, ERO1A, TMEFF2, GCH1, CYCS, EN2, RNF115, GALP

Weak evidence from HITS-CLIP, PMID 23313552 (4):
- HIF1A (hypoxia inducible factor 1 subunit alpha)
- GTF3C4 (general transcription factor IIIC subunit 4)
- PRKAA2 (protein kinase AMP-activated catalytic subunit alpha 2)
- PTPN12 (protein tyrosine phosphatase non-receptor type 12)

Weak evidence from HITS-CLIP, PMID 23824327 (15):
- SS18 (SS18 subunit of BAF chromatin remodeling complex)
- GTF2F1 (general transcription factor IIF subunit 1)
- WNT16 (Wnt family member 16)
- CCDC149 (coiled-coil domain containing 149)
- SAMD15 (sterile alpha motif domain containing 15)
- TBCA (tubulin folding cofactor A)
- MAPKAPK5 (MAPK activated protein kinase 5)
- CREG2 (cellular repressor of E1A stimulated genes 2)
- PPP1CC (protein phosphatase 1 catalytic subunit gamma)
- TMEM178B (transmembrane protein 178B)
- INO80C (INO80 complex subunit C)
- C2CD4A (C2 calcium dependent domain containing 4A)
- SPATA13 (spermatogenesis associated 13)
- MAPK1 (mitogen-activated protein kinase 1)
- PRRC2B (proline rich coiled-coil 2B)

Weak evidence from HITS-CLIP, PMID 24906430 (1):
ARHGAP12

Weak evidence from Immunofluorescence, qRT-PCR, PMID 26794413 (1):
- MAP1LC3B (microtubule associated protein 1 light chain 3 beta)

Weak evidence from PAR-CLIP, PMID 20371350 (7):
SUPT16H, DCAF4L2, NHS, ZNF736, PTPN14, NUCLEOLIN, WDR45B

Weak evidence from PAR-CLIP, PMID 21572407 (12):
GLO1, DSG2, FYCO1, RAP1B, RAB4A, TRIM36, RB1, PITX2, PEX11B, KMT2D, NPTN, ZNF543

Weak evidence from PAR-CLIP, PMID 22012620 (13):
HSD17B12, SLC8A1, ZNF24, EYS, ZBED2, TMEM64, TEAD1, ZSCAN16, MINDY2, ZNF532, MKNK2, INSL4, CEP97

Weak evidence from PAR-CLIP, PMID 22100165 (5):
IL1RAP, FNBP1, NPNT, TM6SF1, PCNP

Weak evidence from PAR-CLIP, PMID 22291592 (3):
AJAP1, SLC25A12, ZNF620

Weak evidence from PAR-CLIP, PMID 23446348 (12):
AGPS ARSJ CCND1 CLXN CMPK1 DCAF7 EVI5 PABPN1 REST RRAGD SHOC2 TMOD3

Weak evidence from PAR-CLIP, PMID 23592263 (16):
SERP1, SMIM13, ETF1, RGS16, RHOB, KIF2C, UHMK1, BASP1, MDM4, ZC3HAV1L, RPS14, RIF1, DAZAP2, ATXN1, LATS2, PLEKHA3

Weak evidence from PAR-CLIP, PMID 24398324 (1):
CDS2

Weak evidence from PAR-CLIP, PMID 26701625 (4):
- ACACA (acetyl-CoA carboxylase alpha)
- DCBLD2 (discoidin, CUB and LCCL domain containing 2)
- ELFN2 (extracellular leucine rich repeat and fibronectin type III domain containing 2)
- ITPRID2 (ITPR interacting domain containing 2)

Weak evidence from PAR-CLIP, PMID 27292025 (2):
CC2D1B, MLLT10
